Regulation of lipid metabolic process enabled by tlcd3ba and tlcd3bb Drer
Organism: Danio rerio
Type: Gene Ontology causal activity model
Gene products: tlcd3ba, tlcd3bb

Activities:
1. activity of tlcd3bb [genetic interaction: PMID 34984324]
   is causally upstream of or within regulation of lipid metabolic process [genetic interaction: PMID 34984324]

2. activity of tlcd3ba [genetic interaction: PMID 34984324]
   is causally upstream of or within regulation of lipid metabolic process [genetic interaction: PMID 34984324]

3. activity of tlcd3bb [genetic interaction: PMID 34984324]
   is causally upstream of or within regulation of synapse organization [genetic interaction: PMID 34984324]

4. activity of tlcd3ba [genetic interaction: PMID 34984324]
   is causally upstream of or within regulation of synapse organization [genetic interaction: PMID 34984324]

5. activity of tlcd3bb [genetic interaction: PMID 34984324]
   is causally upstream of or within startle response [genetic interaction: PMID 34984324]

6. activity of tlcd3ba [genetic interaction: PMID 34984324]
   is causally upstream of or within startle response [genetic interaction: PMID 34984324]
Other statements:
- molecular_function
- regulation of lipid metabolic process
- tlcd3ba
- tlcd3bb